Candidate Homo sapiens genes, from OCR of the figure and alias matching: NLRP3, UCP2, GSK3B, STAT3, CTNNB1, IL6, TCF4

Caption: The molecular signaling schematic of cytokine hypothesis in the pathogenesis of MDD. The rodent performed the depressive like behaviors are impaired by some widely accepted risk factors, such as long-term sleep deprivation (SD), oxidative stress, lipopolysaccharide (LPS), ischemic damage and so on. Long-term SD can increase the extracellular ATP level, the latter inhibits the activation of AKT and the followed phosphorylation of FoxO3a by stimulating P2X7 receptors (P2X7R), the dephosphorylated FoxO3a translocates into the astrocytic nucleus, then the increased FoxO3a decreases the expression of 5-HT2BR expression, which results the reduced phosphorylation of STAT3 which increases the activation of cPLA2 and the followed release of arachidonic acid (AA) and prostaglandin E2 (PGE2), finally causing the depressive-like behaviors.41 Thus, antidepressant fluoxetine activates ERK1/2/cFos pathway by stimulating 5-HT2BR and AC/cAMP/PKA pathway by activating GPCRs in order to increase the activation of CREB and the level of BDNF and TrkB, which can alleviate the depressive like behaviors induced by long-term SD.147,148 As well as, imipramine, other SSIRs, and TCAs can also play antidepressive roles by increasing BDNF mRNA expression in astrocytes.148 Ischemic stroke can trigger the increase of reactive oxygen species (ROS) which can induce the activation of NLRP3 inflammasome and the release of IL-1β/18, resulting in the neuroinflammation, however, Li+ salt inhibits the activation of GSK3β and increases the phosphorylation of FoxO3a by activating AKT, which promotes the more FoxO3a transportation from nucleus into cytoplasm, and the reduced FoxO3a in nucleus lacks the competition with TCF4, the increased complex level of β-catenin and TCF4 further stimulates the expression and the phosphorylation of STAT3, which further induce the mRNA and protein expression of UCP2, then in mitochondrion, the increased UCP2 suppresses the production of ROS and results in the deactivation of NLRP3 inflammasomeincreases.136 Superoxidation of Fe2+ stimulates an increase in ROS, resulting in the production of inflammatory cytokines (including IFN-γ, TNF-α, IL-1β, IL-6) and inducible nitric oxide synthase (iNOS).138 While, the treatments of oxidative stress (OS) can produce a large number of ROS, such as OH• and H2O2, resulting in neuronal impairments, while astrocytes can play their neuroprotective role by antioxidation.135 Additionally, LPS can also increase TNF-α, IL-1β, and IL-6 by TLR-4/NFkB/AP-1 pathway and cause depressive-like behavior.142 Adobe Illustrator was used to generate this figure
Paper: Major depressive disorder: hypothesis, mechanism, prevention and treatment. Lulu Cui, et al. Signal Transduct Target Ther. 2024;9(NA). PMC10853571, F3
Pathway figure: Molecular signaling schematic of cytokine hypothesis in the pathogenesis of MDD
